# C1y-C8x:O2x-*:C1y+C8y-C8y+C8y; C1y-C8y:*-*:C1y+C8y+O2x-C8x+C8y+O1a; O2x-O1a:C1y-*:C1y-C8y
KEGG reaction class RC02047 (atom-type changes at the reaction centre, the different atoms and the matched atoms)

[Substrate-product pairs]
* Phenanthrene-9,10-oxide / 9-Hydroxyphenanthrene

[Reactions]
* Phenanthrene-9,10-oxide <=> 9-Hydroxyphenanthrene (R07707)
